Curated chemical-gene interactions, Comparative Toxicogenomics Database
Organism: Rattus norvegicus

Effects on cell and tissue processes:
- [[pronamide results in increased androgen metabolic process] which results in increased hydroxylation of Testosterone] which results in increased chemical synthesis of the compound, in Microsomes, Liver (PMID 25846364)

Compound: 16-hydroxytestosterone (MeSH C045261)
